macrophasetin A, macrophasetin B, macrophasetin C biosynthetic gene cluster from Macrophomina phaseolina MS6 (MIBiG BGC0003145)

Organism: Macrophomina phaseolina MS6 (NCBI taxon 1126212)
Biosynthetic class: NRPS, Type I (release by reductive release (terminal R/DKC (Dieckmann cyclase) domain on NRPS; used phylogenetic analysis to infer Dieckmann cyclization release over reduction then Dieckmann cyclization) [doi:10.3389/fmicb.2022.1056392]); PKS, Type II highly reducing (ketide length 8)
Locus: AHHD01000324.1, positions 100574-134917. Evidence linking the locus to the compound: Heterologous expression [doi:10.3389/fmicb.2022.1056392]
Annotation: completeness complete, quality high, entry pending.

Compounds
macrophasetin A: C22H31NO3, 357.2304 Da; class Tetramate alkaloid, Polycyclic polyketide; moieties tetramate, decalin; SMILES O=C(/C1=C([C@@]2([H])[C@@H](/C(C)=C/C)C(C)=C[C@@]3([H])C[C@@H](C)CC[C@]23[H])\O)N[C@](C)([H])C1=O; structure evidence: NMR [doi:10.3389/fmicb.2022.1056392]; X-ray crystallography [doi:10.3389/fmicb.2022.1056392]
macrophasetin B: C22H31NO3, 357.2304 Da; class Tetramate alkaloid, Polycyclic polyketide; moieties tetramate, decalin; SMILES O=C(/C1=C([C@@H]2[C@H](/C(C)=C/C)C(C)=C[C@]3([H])C[C@@H](C)CC[C@@]23[H])\O)N[C@@H](C)C1=O; structure evidence: NMR [doi:10.3389/fmicb.2022.1056392]
macrophasetin C: C22H31NO4, 373.2253 Da; class Tetramate alkaloid, Polycyclic polyketide; moieties tetramate, decalin; SMILES O=C(/C1=C([C@@]2([H])[C@@H](/C(CO)=C/C)C(C)=C[C@@]3([H])C[C@@H](C)CC[C@]23[H])\O)N[C@](C)([H])C1=O; structure evidence: NMR [doi:10.3389/fmicb.2022.1056392]

Genes, in cluster order
MPH_07623 (EKG15176.1; 4004 aa, - strand): Beta-ketoacyl synthase. predicted role: biosynthetic; domain order PKS_KS(Iterative-KS) - PKS_AT - PKS_DH - cMT - PKS_KR - PKS_PP - Condensation_LCL - AMP-binding - PCP - TD
MPH_07624 (EKG15177.1; 169 aa, - strand): hypothetical protein
MPH_07625 (EKG15178.1; 670 aa, - strand): Transcription factor fungi
MPH_07626 (EKG15179.1; 511 aa, + strand): Major facilitator superfamily. predicted role: transport
MPH_07627 (EKG15180.1; 396 aa, + strand): hypothetical protein
MPH_07628 (EKG15181.1; 576 aa, + strand): hypothetical protein
MPH_07629 (EKG15182.1; 410 aa, - strand): Cytochrome P450. predicted role: biosynthetic, additional; domains p450
MPH_07630 (EKG15183.1; 848 aa, + strand): Amino acid/polyamine transporter I. predicted role: biosynthetic, additional; domain order PKS_ER
MPH_07631 (EKG15184.1; 1078 aa, - strand): hypothetical protein

Enzyme order: mpsA+[mpsG] -> mpsD => macrophasetin A (O=C(/C1=C([C@@]2([H])[C@@H](/C(C)=C/C)C(C)=C[C@@]3([H])C[C@@H](C)CC[C@]23[H])\O)N[C@](C)([H])C1=O), determined via heterologous expression; not sure if this is considered a precursor?; macrophasetin B (O=C(/C1=C([C@@H]2[C@H](/C(C)=C/C)C(C)=C[C@]3([H])C[C@@H](C)CC[C@@]23[H])\O)N[C@@H](C)C1=O), determined via heterologous expression; not sure if this is considered a precursor? [doi:10.3389/fmicb.2022.1056392]
Enzyme order: mpsA+[mpsG] -> mpsD -> mpsF => macrophasetin C (O=C(/C1=C([C@@]2([H])[C@@H](/C(CO)=C/C)C(C)=C[C@@]3([H])C[C@@H](C)CC[C@]23[H])\O)N[C@](C)([H])C1=O), determined via heterologous expression [doi:10.3389/fmicb.2022.1056392]

References: doi:10.3389/fmicb.2022.1056392